Fatty acid beta-oxidation in Pectobacterium atrosepticum (strain SCRI 1043 / ATCC BAA-672) (Erwinia carotovora subsp. atroseptica)

Class: Lipid metabolism

Member: 3-ketoacyl-CoA thiolase, gene fadA (ECA0207), UniProt Q6DAP6, EC 2.3.1.16
  an acyl-CoA + acetyl-CoA = a 3-oxoacyl-CoA + CoA [RHEA:21564]
  Location: Cytoplasm
  Evidence for the pathway: by sequence model
Member: Fatty acid oxidation complex subunit alpha, gene fadB (ECA0208), UniProt Q6DAP5, EC 4.2.1.17, 5.1.2.3, 5.3.3.8, 1.1.1.35
  a (3S)-3-hydroxyacyl-CoA + NAD(+) = a 3-oxoacyl-CoA + NADH + H(+) [RHEA:22432]
  a (3S)-3-hydroxyacyl-CoA = a (2E)-enoyl-CoA + H2O [RHEA:16105]
  a 4-saturated-(3S)-3-hydroxyacyl-CoA = a (3E)-enoyl-CoA + H2O [RHEA:20724]
  (3S)-3-hydroxybutanoyl-CoA = (3R)-3-hydroxybutanoyl-CoA [RHEA:21760]
  a (3Z)-enoyl-CoA = a 4-saturated (2E)-enoyl-CoA [RHEA:45900]
  a (3E)-enoyl-CoA = a 4-saturated (2E)-enoyl-CoA [RHEA:45228]
  Function: Involved in the aerobic and anaerobic degradation of long-chain fatty acids via beta-oxidation cycle. Catalyzes the formation of 3-oxoacyl-CoA from enoyl-CoA via L-3-hydroxyacyl-CoA. It can also use D-3-hydroxyacyl-CoA and cis-3-enoyl-CoA as substrate.
  Evidence for the pathway: by sequence model
Member: 3-ketoacyl-CoA thiolase, gene fadI (ECA3079), UniProt Q6D2L6, EC 2.3.1.16
  an acyl-CoA + acetyl-CoA = a 3-oxoacyl-CoA + CoA [RHEA:21564]
  Location: Cytoplasm
  Evidence for the pathway: by sequence model
Member: Fatty acid oxidation complex subunit alpha, gene fadJ (ECA3078), UniProt Q6D2L7, EC 4.2.1.17, 5.1.2.3, 1.1.1.35
  a (3S)-3-hydroxyacyl-CoA = a (2E)-enoyl-CoA + H2O [RHEA:16105]
  a 4-saturated-(3S)-3-hydroxyacyl-CoA = a (3E)-enoyl-CoA + H2O [RHEA:20724]
  a (3S)-3-hydroxyacyl-CoA + NAD(+) = a 3-oxoacyl-CoA + NADH + H(+) [RHEA:22432]
  (3S)-3-hydroxybutanoyl-CoA = (3R)-3-hydroxybutanoyl-CoA [RHEA:21760]
  Location: Cytoplasm
  Evidence for the pathway: by sequence model
